D-xylose degradation: steps and enzymes across species

Class: Carbohydrate metabolism. Curated in 25 organisms.

Members:
- Probable NAD(P)H-dependent D-xylose reductase xyrA (EC 1.1.1.430, 1.1.1.431), 10 proteins: xylitol + NAD(+) = D-xylose + NADH + H(+); xylitol + NADP(+) = D-xylose + NADPH + H(+)
- NAD(P)H-dependent D-xylose reductase (EC 1.1.1.430, 1.1.1.431), 5 proteins: xylitol + NAD(+) = D-xylose + NADH + H(+); xylitol + NADP(+) = D-xylose + NADPH + H(+)
- NADPH-dependent D-xylose reductase (EC 1.1.1.430, 1.1.1.431), 3 proteins: xylitol + NAD(+) = D-xylose + NADH + H(+); xylitol + NADP(+) = D-xylose + NADPH + H(+)
- Aldehyde dehydrogenase (EC 1.2.1.3, 1.2.1.4), 1 protein: an aldehyde + NAD(+) + H2O = a carboxylate + NADH + 2 H(+); an aldehyde + NADP(+) + H2O = a carboxylate + NADPH + 2 H(+)
- D-xylose dehydrogenase (EC 1.1.1.179), 1 protein: D-xylose + NADP(+) = D-xylono-1,5-lactone + NADPH + H(+); D-xylose + NAD(+) = D-xylono-1,5-lactone + NADH + H(+)
- Probable 2-keto-3-deoxyxylonate dehydratase (EC 4.2.1.141), 1 protein: 2-dehydro-3-deoxy-D-arabinonate = 2,5-dioxopentanoate + H2O
- Alpha-ketoglutarate semialdehyde dehydrogenase (EC 1.2.1.26), 1 protein: 2,5-dioxopentanoate + NADP(+) + H2O = 2-oxoglutarate + NADPH + 2 H(+)
- NAD(P)H-dependent D-xylose reductase xyrA (EC 1.1.1.430, 1.1.1.431), 1 protein: xylitol + NAD(+) = D-xylose + NADH + H(+); xylitol + NADP(+) = D-xylose + NADPH + H(+)
- NAD(P)H-dependent D-xylose reductase I,II (EC 1.1.1.430, 1.1.1.431), 1 protein: xylitol + NAD(+) = D-xylose + NADH + H(+); xylitol + NADP(+) = D-xylose + NADPH + H(+)
- NADH-dependent D-xylose reductase (EC 1.1.1.430, 1.1.1.431), 1 protein: xylitol + NAD(+) = D-xylose + NADH + H(+); xylitol + NADP(+) = D-xylose + NADPH + H(+)
- NAD(P)H-dependent D-xylose reductase XYR1 (EC 1.1.1.307), 1 protein: xylitol + NAD(+) = D-xylose + NADH + H(+); xylitol + NADP(+) = D-xylose + NADPH + H(+)
- NAD(P)H-dependent D-xylose reductase xyl1 (EC 1.1.1.430, 1.1.1.431), 1 protein: an alditol + NAD(+) = an aldose + NADH + H(+); an alditol + NADP(+) = an aldose + NADPH + H(+); xylitol + NAD(+) = D-xylose + NADH + H(+); xylitol + NADP(+) = D-xylose + NADPH + H(+)
- D-xylonate dehydratase (EC 4.2.1.82, 4.2.1.39), 1 protein: D-xylonate = 2-dehydro-3-deoxy-D-arabinonate + H2O; D-gluconate = 2-dehydro-3-deoxy-D-gluconate + H2O
Regulators:
- Probable D-xylose utilization operon transcriptional repressor, 1 protein
